OptFlux repository model iCce806: Terpenoid Backbone Biosynthesis
Organism: an organism that the file does not name
20 reactions and 14 genes.

reaction | equation | compartment | EC | gene rule | PMID
r_DXPS: 1 deoxy D xylulose 5 phosphate synthase | Glyceraldehyde 3 phosphate + H+ + Pyruvate -> CO2 + 1 deoxy D xylulose 5 phosphate | cytosol | - | cce_1401 | -
r_DXPRI: 1 deoxy D xylulose 5 phosphate reductoisomerase | 1 deoxy D xylulose 5 phosphate + H+ + Nicotinamide adenine dinucleotide phosphate reduced <-> 2 C methyl D erythritol 4 phosphate + NADP+ | cytosol | - | cce_2124 | -
r_MEPCT: 2 C methyl D erythritol 4 phosphate cytidylyltransferase | 2 C methyl D erythritol 4 phosphate + CTP + H+ -> 4 cytidine 5 diphospho 2 C methyl D erythritol + Diphosphate | cytosol | - | cce_0963 | -
r_CDPMEK: 4 cytidine 5 diphospho 2 C methyl D erythritol kinase | 4 cytidine 5 diphospho 2 C methyl D erythritol + ATP -> 2 phospho 4 cytidine 5 diphospho 2 C methyl D erythritol + ADP + H+ | cytosol | - | cce_1317 | -
r_MECDPS: 2 C methyl D erythritol 2 4 cyclodiphosphate synthase | 2 phospho 4 cytidine 5 diphospho 2 C methyl D erythritol -> 2 C methyl D erythritol 2 4 cyclodiphosphate + CMP | cytosol | - | cce_0476 | -
r_MECDPDH: 2C methyl D erythritol 2 4 cyclodiphosphate dehydratase | 2 C methyl D erythritol 2 4 cyclodiphosphate + Nicotinamide adenine dinucleotide reduced -> 1 hydroxy 2 methyl 2 E butenyl 4 diphosphate + H2O + NAD+ | cytosol | - | cce_2312 | -
r_DMPPS: 1 hydroxy 2 methyl 2 E butenyl 4 diphosphate reductase dmpp | 1 hydroxy 2 methyl 2 E butenyl 4 diphosphate + H+ + Nicotinamide adenine dinucleotide reduced -> Dimethylallyl diphosphate + H2O + NAD+ | cytosol | - | cce_1108 | -
r_DMATT: dimethylallyltranstransferase | Dimethylallyl diphosphate + Isopentenyl diphosphate -> Geranyl diphosphate + Diphosphate | cytosol | 2.5.1.1 | cce_0877 | -
r_GRTT: geranyltranstransferase | Geranyl diphosphate + Isopentenyl diphosphate -> Farnesyl diphosphate + Diphosphate | cytosol | 2.5.1.10 | cce_0877 | -
r_FDIPDPFT: Farnesyl diphosphate Isopentenyl diphosphate farnesyl transferase | Farnesyl diphosphate + Isopentenyl diphosphate -> Diphosphate + trans trans cis Geranylgeranyl pyrophosphate | cytosol | 2.5.1.31 | (cce_1349) or (cce_2302) | -
r_IPDPUPT: di trans poly cis Decaprenyl diphosphate isopentenyl diphosphate undecaprenylcistransferase | 7 Isopentenyl diphosphate + trans trans cis Geranylgeranyl pyrophosphate -> di trans poly cis Undecaprenyl diphosphate + 7 Diphosphate | cytosol | 2.5.1.31 | (cce_2302) or (cce_1349) | -
r_FRTT: farnesyltranstransferase | Farnesyl diphosphate + Isopentenyl diphosphate -> Geranylgeranyl diphosphate + Diphosphate | cytosol | 2.5.1.29 | cce_0877 | -
r_GRGR: Geranylgeranyl_reductase | Geranylgeranyl diphosphate + 3 H+ + 3 Nicotinamide adenine dinucleotide phosphate reduced -> 3 NADP+ + Phytyl diphosphate | cytosol | - | cce_3146 | -
r_SQLS: Squalene_synthase | 2 Farnesyl diphosphate + H+ + Nicotinamide adenine dinucleotide phosphate reduced -> NADP+ + 2 Diphosphate + Squalene | cytosol | 2.5.1.21 | cce_1843 | -
r_SQHOC1: squalene hopene cyclase | Squalene -> Diploptene | cytosol | - | cce_4510 | -
r_SQHOC2: squalene hopene cyclase | H2O + Squalene -> 22 Hopanol | cytosol | - | cce_4510 | -
r_IPDDI: isopentenyl diphosphate D isomerase | Isopentenyl diphosphate <-> Dimethylallyl diphosphate | cytosol | 5.3.3.2 | cce_1202 | -
r_DMPPS1: 1 hydroxy 2 methyl 2 E butenyl 4 diphosphate reductase dmpp NADP | 1 hydroxy 2 methyl 2 E butenyl 4 diphosphate + H+ + Nicotinamide adenine dinucleotide phosphate reduced -> Dimethylallyl diphosphate + H2O + NADP+ | cytosol | - | cce_1108 | -
r_IPDPS: 1 hydroxy 2 methyl 2 E butenyl 4 diphosphate reductase ipdp | 1 hydroxy 2 methyl 2 E butenyl 4 diphosphate + H+ + Nicotinamide adenine dinucleotide reduced -> H2O + Isopentenyl diphosphate + NAD+ | cytosol | - | cce_1108 | -
r_IPDPS1: 1 hydroxy 2 methyl 2 E butenyl 4 diphosphate reductase ipdp NADP | 1 hydroxy 2 methyl 2 E butenyl 4 diphosphate + H+ + Nicotinamide adenine dinucleotide phosphate reduced -> H2O + Isopentenyl diphosphate + NADP+ | cytosol | - | cce_1108 | -